Organism: Chlorobium phaeobacteroides (strain DSM 266 / SMG 266 / 2430)

Member: S-adenosylmethionine:tRNA ribosyltransferase-isomerase, gene queA (Cpha266_0802), UniProt A1BEM6, EC 2.4.99.17
  7-aminomethyl-7-carbaguanosine(34) in tRNA + S-adenosyl-L-methionine = epoxyqueuosine(34) in tRNA + adenine + L-methionine + 2 H(+) [RHEA:32155]
  Location: Cytoplasm
  Function: Transfers and isomerizes the ribose moiety from AdoMet to the 7-aminomethyl group of 7-deazaguanine (preQ1-tRNA) to give epoxyqueuosine (oQ-tRNA).
  Evidence for the pathway: by sequence model
Member: NADPH-dependent 7-cyano-7-deazaguanine reductase, gene queF (Cpha266_0561), UniProt A1BDZ0, EC 1.7.1.13
  7-aminomethyl-7-carbaguanine + 2 NADP(+) = 7-cyano-7-carbaguanine + 2 NADPH + 3 H(+) [RHEA:13409]
  Location: Cytoplasm
  Evidence for the pathway: by sequence model

Pathway: tRNA-queuosine biosynthesis (trna modification) in Chlorobium phaeobacteroides (strain DSM 266 / SMG 266 / 2430).
